2'-Cytidylic acid (cpd01991) in ModelSEED biochemistry

formula C9H12N3O8P, charge -2, mass 322.0; SMILES Nc1ccn([C@@H]2O[C@H](CO)[C@@H](O)[C@H]2OP(=O)([O-])[O-])c(=O)n1; InChIKey YQUAKORMLHPSLZ-XVFCMESISA-L

Synonyms: 2'-CMP; 2'-O-phosphonatocytidine; 2'CMP; Cytidine 2'-monophosphate; Cytidine 2'-phosphate; cytidine 2'-monophosphate; cytidine 2'-phosphate

KEGG C03104; MetaCyc CPD-3710; ChEBI 77766

Formed in:
- H+ [outside] + 2'-Cytidylic acid [outside] <=> H+ [inside] + 2'-Cytidylic acid [inside] (rxn05724)
- H2O + 2',3'-Cyclic CMP => H+ + 2'-Cytidylic acid (rxn17867, EC 3.1.4.37)
Consumed in:
- H2O + 2'-Cytidylic acid => Phosphate + Cytidine (rxn41939)